Flomoxef (INN)
KEGG drug D07963

[Properties]
  Formula: C15H18F2N6O7S2
  Exact mass: 496.0646
  Mol weight: 496.47

[Efficacy]
  Antibacterial, Cell wall biosynthesis inhibitor

[Targets]
  penicillin binding protein

[Pathways of the targets]
  Peptidoglycan biosynthesis (ko00550)

[Interactions]
  Drug interaction

[Class]
  Antibacterial
  DG01710  beta-Lactam antibiotic
  DG01714  Cephalosporin skeleton group
  DG01459  Oxacephem
  DG01775  Second-generation cephalosporin

[Classification]
  Anatomical Therapeutic Chemical (ATC) classification > J ANTIINFECTIVES FOR SYSTEMIC USE > J01 ANTIBACTERIALS FOR SYSTEMIC USE > J01D OTHER BETA-LACTAM ANTIBACTERIALS > J01DC Second-generation cephalosporins > J01DC14 Flomoxef
  Drug groups > Antibacterial > DG01710  beta-Lactam antibiotic > DG01714  Cephalosporin skeleton group > DG01459  Oxacephem > DG00569  Flomoxef
  Drug groups > Antibacterial > DG01775  Second-generation cephalosporin > DG00569  Flomoxef
  Antimicrobials > Antibacterials > Cell wall biosynthesis inhibitor, beta-lactam > Second-generation cephalosporin

[Comment]
  ATC code: J01DC14
  Chemical structure group: DG00569
  Product (DG00569): D01473<JP>

[Cross-references]
  CAS: 99665-00-6
  PubChem: 96024658
  LigandBox: D07963
  NIKKAJI: J37.274I
